MNXR117433: GDP-2,4-diacetamido-2,4,6-trideoxy-alpha-D-glucopyranose hydrolase/2-epimerase

Reaction: GDP + H(+) + 2,4-diacetamido-2,4,6-trideoxy-alpha-D-mannopyranose = GDP-N,N'-diacetylbacillosamine + H2O
Mass and charge balanced.
EC numbers: 3.2.1; 3.2.1.-; 3.2.1.184 (UDP-N,N'-diacetylbacillosamine 2-epimerase (hydrolyzing))

The same reaction in each source database:
- MetaCyc RXN-12236: GDP-2,4-diacetamido-2,4,6-trideoxy-alpha-D-glucopyranose + H2O => 2,4-diacetamido-2,4,6-trideoxy-alpha-D-mannopyranose + GDP + H+
- Rhea 46316: GDP-N,N'-diacetylbacillosamine + H2O = 2,4-diacetamido-2,4,6-trideoxy-alpha-D-mannopyranose + GDP + H(+)
- ModelSEED rxn22646 (GDP-2,4-diacetamido-2,4,6-trideoxy-alpha-D-glucopyranose hydrolase/2-epimerase; RXN-12236.c): H2O + GDP-2,4-diacetamido-2,4,6-trideoxy-alpha-D-glucopyranose = GDP + 2,4-diacetamido-2,4,6-trideoxy-D-mannopyranose
